EC 2.3.1.194: acetoacetyl-CoA synthase

Reaction catalysed:
- malonyl-CoA + acetyl-CoA + H(+) = acetoacetyl-CoA + CO2 + CoA
Other names: NphT7
Comments:
- The enzyme from the soil bacterium Streptomyces sp. CL190 produces acetoacetyl-CoA to be used for mevalonate production via the mevalonate pathway.
- Unlike the homologous EC 2.3.1.180 this enzyme does not accept malonyl-[acyl-carrier-protein] as a substrate.
Class: Transferases (EC 2.-.-.-) > Acyltransferases (EC 2.3.-.-) > Transferring groups other than amino-acyl groups (EC 2.3.1.-)
Rhea reactions: malonyl-CoA + acetyl-CoA + H(+) = acetoacetyl-CoA + CO2 + CoA (RHEA:28250)
Pathways recorded on its proteins:
- Metabolic intermediate biosynthesis; (R)-mevalonate biosynthesis (1)

Swiss-Prot proteins (1 in 1 organisms):
- Streptomyces sp. (strain CL190): nphT7 (D7URV0)
